A human disease entry

## Genes
* ACADVL (acyl-CoA dehydrogenase very long chain)

## Pathways
* Fatty acid degradation (hsa00071)

## Networks
* beta-Oxidation in mitochondria (nt06020)

This disease is VLCAD deficiency.
KEGG disease H00392
Also called: Very long-chain acyl-CoA dehydrogenase deficiency
Category: Inherited metabolic disorder, Mitochondrial disease

Very long chain acyl-coA dehydrogenase (VLCAD) deficiency is an autosomal recessive inborn error of fatty acid oxidation. Three phenotypes of VLCAD deficiency have been identified; an early onset, insidious type that causes a potentially lethal cardiomyopathy, a later onset type that presents with hypoketotic hypoglycaemia, and an adult onset form that mainly causes muscular symptoms.

## Parent group
* Disorders of mitochondrial fatty-acid oxidation
* Secondary hyperammonemia
* Mitochondrial disease

## Classification
* Human diseases in ICD-11 classification > 05 Endocrine, nutritional or metabolic diseases > Metabolic disorders > Inborn errors of metabolism > 5C52  Inborn errors of lipid metabolism
* Pathway-based classification of diseases > Lipid/glycolipid metabolism > nt06020  beta-Oxidation in mitochondria

## Cross-references
* ICD-11: 5C52.01
* MeSH: C536353
* OMIM: 201475

## References
* Brown A et al. Neurodevelopmental profiles of children with very long chain acyl-CoA dehydrogenase deficiency diagnosed by newborn screening. Mol Genet Metab 113:278-82 (2014) doi:10.1016/j.ymgme.2014.10.005
* Miller MJ et al. Recurrent ACADVL molecular findings in individuals with a positive newborn screen for very long chain acyl-coA dehydrogenase (VLCAD) deficiency in the United States. Mol Genet Metab 116:139-45 (2015) doi:10.1016/j.ymgme.2015.08.011
* Andresen BS et al. Clear correlation of genotype with disease phenotype in very-long-chain acyl-CoA dehydrogenase deficiency. Am J Hum Genet 64:479-94 (1999) PMID:9973285
